MNXR191703: ganglioside galactosyltransferase

Reaction: UDP (MNXM1102128) + a ganglioside GT1c (d18:1(4E)) (MNXM9302) = UDP-alpha-D-galactose (MNXM1104754) + a ganglioside GT2 (MNXM1107938)
Not balanced or not checked.
Compounds:
- UDP (MNXM1102128; chebi:58223), C9H11N2O12P2, charge -3, SMILES O=C1C=CN([C@@H]2O[C@H](COP(=O)([O-])OP(=O)([O-])[O-])[C@@H](O)[C@H]2O)C(=O)N1
- a ganglioside GT1c (d18:1(4E)) (MNXM9302; chebi:87789), C78H127N5O47*, charge -3, SMILES [*]C(=O)N[C@@H](CO[C@@H]1O[C@H](CO)[C@@H](O[C@@H]2O[C@H](CO)[C@H](O[C@@H]3O[C@H](CO)[C@H](O)[C@H](O[C@@H]4O[C@H](CO)[C@H](O)[C@H](O)[C@H]4O)[C@H]3NC(C)=O)[C@H](O[C@]3(C(=O)[O-])C[C@H](O)[C@@H](NC(C)=O)[C@H]([C@H](O)[C@@H](CO)O[C@]4(C(=O)[O-])C[C@H](O)[C@@H](NC(C)=O)[C@H]([C@H](O)[C@@H](CO)O[C@]5(C(=O)[O-])C[C@H](O)[C@@H](NC(C)=O)[C@H]([C@H](O)[C@H](O)CO)O5)O4)O3)[C@H]2O)[C@H](O)[C@H]1O)[C@H](O)/C=C/CCCCCCCCCCCCC
- UDP-alpha-D-galactose (MNXM1104754; chebi:66914), C15H22N2O17P2, charge -2, SMILES O=C1C=CN([C@@H]2O[C@H](COP(=O)([O-])OP(=O)([O-])O[C@H]3O[C@H](CO)[C@H](O)[C@H](O)[C@H]3O)[C@@H](O)[C@H]2O)C(=O)N1
- a ganglioside GT2 (MNXM1107938; metacycM:Ganglioside-GT2), C72H117N5O42*, charge -3, SMILES [*]C(=O)N[C@@H](CO[C@@H]1O[C@H](CO)[C@@H](O[C@@H]2O[C@H](CO)[C@H](O[C@@H]3O[C@H](CO)[C@H](O)[C@H](O)[C@H]3NC(C)=O)[C@H](O[C@]3(C(=O)[O-])C[C@H](O)[C@@H](NC(C)=O)[C@H]([C@H](O)[C@@H](CO)O[C@]4(C(=O)[O-])C[C@H](O)[C@@H](NC(C)=O)[C@H]([C@H](O)[C@@H](CO)O[C@]5(C(=O)[O-])C[C@H](O)[C@@H](NC(C)=O)[C@H]([C@H](O)[C@H](O)CO)O5)O4)O3)[C@H]2O)[C@H](O)[C@H]1O)[C@H](O)/C=C/CCCCCCCCCCCCC
EC numbers: 2.4.1.62 (ganglioside galactosyltransferase)

The same reaction in each source database:
- MetaCyc RXN-18295: UDP-alpha-D-galactose + a ganglioside GT2 => a ganglioside GT1c + UDP + H+
